MNXR135448: UDP-N-acetyl-D-glucosamine:dolichyl-phosphate N-acetyl-D-glucosamine

Reaction: UDP-N-acetyl-alpha-D-glucosamine (MNXM1104529) + dolichyl phosphate (MNXM1107957) = UMP (MNXM1104823)
Not balanced or not checked.
Compounds:
- UDP-N-acetyl-alpha-D-glucosamine (MNXM1104529; chebi:57705), C17H25N3O17P2, charge -2, SMILES CC(=O)N[C@H]1[C@@H](OP(=O)([O-])OP(=O)([O-])OC[C@H]2O[C@@H](N3C=CC(=O)NC3=O)[C@H](O)[C@@H]2O)O[C@H](CO)[C@@H](O)[C@@H]1O
- dolichyl phosphate (MNXM1107957; chebi:16214), C25H45O4P, charge 0, SMILES CC(C)=CCC/C(C)=C/CC/C(C)=C/CC/C(C)=C\CCC(C)CCOP(=O)(O)O
- UMP (MNXM1104823; chebi:57865), C9H11N2O9P, charge -2, SMILES O=C1C=CN([C@@H]2O[C@H](COP(=O)([O-])[O-])[C@@H](O)[C@H]2O)C(=O)N1
EC numbers: 2.7.8.15 (UDP-N-acetylglucosamine--dolichyl-phosphate N-acetylglucosaminephosphotransferase)

The same reaction in each source database:
- ModelSEED rxn07002 (UDP-N-acetyl-D-glucosamine:dolichyl-phosphate N-acetyl-D-glucosamine; phosphotransferase): UDP-N-acetylglucosamine + Dolichyl phosphate = UMP
